Relations of Homo sapiens OR4E2 in Comparative Toxicogenomics Database, through Pathway Commons

OR4E2 is affected by benzo[a]pyrene [PMID 27901495].